# L20_leader regulon

Organism: Clostridium bartlettii DSM 16795
Source: RegPrecise 3
Regulator type: RNA regulatory element
Size: 3 genes in 1 operons
Method: comparative genomics reconstruction; positions are relative to the first gene's start codon

Regulated operons:
- infC-rpmI-rplT. Element: AACAGTAAAGAAGAA... at -249 (score 26). Genes: infC (CLOBAR_01302): Translation initiation factor 3; rpmI (CLOBAR_01301): LSU ribosomal protein L35p; rplT (CLOBAR_01300): LSU ribosomal protein L20p.

Biological process: Ribosome biogenesis
Regulator family: RF00558
Regulog: L20_leader - Clostridiaceae
